Organism: Mus musculus

Receptors in cell-cell communication lists:
Ar (Androgen receptor): listed by MEBOCOST; metabolite nuclear receptor
Gprc6a (G protein-coupled receptor family C group 6 member A): listed by MEBOCOST; metabolite receptor; PMID 26785252, 29468843, 24032653, 24998176, 22374969, 24193547, 25093461, 27673554, 33474566, 28180060, 26440882, 31558901

Ligand: Testosterone